Pathway figure: Mechanisms contributing to RES inhibiting the metastatic potential of cervical cancer cells
Paper: Resveratrol suppresses the growth and metastatic potential of cervical cancer by inhibiting STAT3Tyr705 phosphorylation. Xiaodong Sun, et al. Cancer Med. 2020 Nov;9(22):8685-8700. PMC7666735, F8
Candidate Homo sapiens genes, from OCR of the figure and alias matching: CDH1, JAK1, MMP3, MMP13, STAT3, TWIST1, CDH2
Candidate Mus musculus genes, from OCR of the figure and alias matching: Cdh1, Jak1, Mmp3, Mmp13, Stat3, Twist1, Cdh2

Caption: Schematic diagram of the mechanisms contributing to RES inhibiting the metastatic potential of cervical cancer cells. RES suppressed the metastatic potential of cervical cancer cells by inactivating STAT3 pathway and this effect was intensified by inhibiting of the STAT3 pathway
